atrolysin C
EC 3.4.24.42
Class: Hydrolases > Acting on peptide bonds (peptidases) > Metalloendopeptidases
Also called: Crotalus atrox metalloendopeptidase c; hemorrhagic toxin c and d

Reaction
* Cleavage of His5!Leu, His10!Leu, Ala14!Leu, Tyr16!Leu and Gly23!Phe bonds in B chain of insulin. With small molecule substrates prefers hydrophobic residue at P2' and small residue such as Ala, Gly at P1

Comment
* A 24 kDa hemorrhagic endopeptidase from the venom of the western diamondback rattlesnake (Crotalus atrox) that digests type IV collagen, and exists as two forms, c and d. Phosphoramidon inhibits in the 0.1 mM range. In peptidase family M12 (astacin family). Hemorrhagic toxin-2 of C. ruber ruber has the same Mr and specificity and is a homologue [4,6].

Orthologs
* atrolysin C (K20746)

History
* EC 3.4.24.42 created 1992

References
* Bjarnason JB and Tu AT. Hemorrhagic toxins from Western diamondback rattlesnake (Crotalus atrox) venom: isolation and characterization of five toxins and the role of zinc in hemorrhagic toxin e. Biochemistry 17:3395-404 (1978) PMID:210790
* Fox JW et al. Substrate specificities and inhibition of two hemorrhagic zinc proteases Ht-c and Ht-d from Crotalus atrox venom. Eur J Biochem 156:65-72 (1986) PMID:3514216
* Bjarnason JB and Fox JW. Characterization of two hemorrhagic zinc proteinases, toxin c and toxin d, from western diamondback rattlesnake (Crotalus atrox) venom. Biochim Biophys Acta 911:356-63 (1987) PMID:3101740
* Mori N et al. Biochemical characterization of hemorrhagic toxins with fibrinogenase activity isolated from Crotalus ruber ruber venom. Arch Biochem Biophys 253:108-21 (1987) PMID:2949699
* Shannon JD et al. Amino acid sequence of a Crotalus atrox venom metalloproteinase which cleaves type IV collagen and gelatin. J Biol Chem 264:11575-83 (1989) PMID:2745407
* Takeya H et al. Primary structure of a hemorrhagic metalloproteinase, HT-2, isolated from the venom of Crotalus ruber ruber. J Biochem (Tokyo) 108:711-9 (1990) PMID:2081731
